myxothiazol nonribosomal peptide synthase MtaC
KEGG ortholog K28574
Symbol: mtaC
